MNXR148165: NAD+:[dinitrogen reductase](ADP-D-ribosyl)transferase

Reaction: nicotinamide (MNXM216) + ADP-D-ribosyl-[dinitrogen reductase] (MNXM737188) = NAD(+) (MNXM8) + [Dinitrogen reductase] (MNXM91462)
Mass and charge balanced.
Compounds:
- nicotinamide (MNXM216; chebi:17154), C6H6N2O, charge 0, SMILES NC(=O)C1=CC=CN=C1
- ADP-D-ribosyl-[dinitrogen reductase] (MNXM737188; seedM:cpd11833), C22H33N10O15P2*2, charge -1, SMILES [*]NC(=O)[C@H](CCCNC(=[NH2+])N[C@H]1O[C@H](COP(=O)([O-])OP(=O)([O-])OC[C@H]2O[C@@H](N3C=NC4=C(N)N=CN=C43)[C@H](O)[C@@H]2O)[C@@H](O)[C@H]1O)NC([*])=O
- NAD(+) (MNXM8; chebi:57540), C21H26N7O14P2, charge -1, SMILES NC(=O)C1=CC=C[N+]([C@@H]2O[C@H](COP(=O)([O-])OP(=O)([O-])OC[C@H]3O[C@@H](N4C=NC5=C4N=CN=C5N)[C@H](O)[C@@H]3O)[C@@H](O)[C@H]2O)=C1
- [Dinitrogen reductase] (MNXM91462; keggC:C03315), C7H13N5O2*2, charge 0, SMILES [*]NC(=O)[C@H](CCCNC(=N)N)NC([*])=O
EC numbers: 2.4.2.37 (NAD(+)--dinitrogen-reductase ADP-D-ribosyltransferase)

The same reaction in each source database:
- ModelSEED rxn06382 (NAD+:[dinitrogen reductase](ADP-D-ribosyl)transferase; R03447): NAD + [Dinitrogen reductase] = H+ + Nicotinamide + ADP-D-ribosyl-[dinitrogen reductase]
